Organism: Homo sapiens

Steps in order:

Reaction 1: CREB3 translocates from the endoplasmic reticulum membrane to the Golgi membrane
Reaction: DCSTAMP:CREB3 [endoplasmic reticulum membrane] -> CREB3 [Golgi membrane]
CREB3 is expressed ubiquitously (Lu et al. 1997) and associates in the endoplasmic reticulum (ER) membrane (Stirling and O'Hare 2006) with DCSTAMP (Eleveld-Trancikova et al. 2010). Through an unclear mechanism, that may involve association of OS9 with unfolded proteins, CREB3 and DCSTAMP, which may remain in a complex, transit from the ER membrane to the Golgi membrane where CREB3 is activated by cleavage (Eleveld-Trancikova et al. 2010). CREB3 becomes activated during maturation of dendritic cells induced by lipopolysaccharide and cytokines (Eleveld-Trancikova et al. 2010).
Where:
  DCSTAMP:CREB3 = complex of CREB3, DCSTAMP
References, PMID: 20546900, 16236796, 9271389
Followed by: step 2

Reaction 2: MBTPS1 (S1P) cleaves CREB3
Reaction: CREB3 -> CREB3(292-371) + CREB3(1-291)
Takes place in: Golgi membrane
Catalysed by: MBTPS1, serine-type endopeptidase activity (EC 3.4.21.-)
In the Golgi membrane, CREB3 (LUMAN) is cleaved by regulated intramembrane proteolysis (Raggo et al. 2002, Liang et al. 2006, Stirling and O'Hare 2006, Eleveld-Trancikova et al. 2010). As inferred from other cleaved proteins, the reaction is probably catalyzedby MBTPS1 (S1P) at an RQLR motif (Stirling and O'Hare 2006).
References, PMID: 20546900, 16940180, 12138176, 16236796
Followed by: step 3

Reaction 3: MBTPS2 (S2P) cleaves CREB3
Reaction: CREB3(1-291) [Golgi membrane] -> CREB3(257-291) [Golgi membrane] + CREB3(1-256) [cytosol]
Catalysed by: MBTPS2 [Golgi membrane], metalloendopeptidase activity (EC 3.4.24.-)
CREB3 is cleaved by regulated intramembrane proteolysis (RIP) (Raggo et al. 2002, Liang et al. 2006, Eleveld-Trancikova et al. 2010). As inferred from other RIP susbsrates, MBTPS2 (S2P) is believed to cleave CREB3 after MBTPS1 (S1P) cleaves (Raggo et al. 2002). Based on homology with cleavage sites in SREBP (SREBF) homologues, the cleavage site in CREB3 is estimated to be at about amino acid 254 at the cytoplasmic face of the transmembrane domain (Raggo et al. 2002).
References, PMID: 20546900, 16940180, 12138176
Followed by: step 4

Reaction 4: CREB3 translocates from the cytosol to the nucleus
Reaction: CREB3(1-256) [cytosol] -> CREB3(1-256) [nucleoplasm]
Based on homology with other substrates of regulated intramembrane cleavage, cleavage by regulate intramembrane proteolysis is believed to release the N-terminal cytoplasmic domain of CREB3 into the cytosol (Raggo et al. 2002, Eleveld-Trancikova et al. 2010). The fragment is then translocated into the nucleus (Raggo et al. 2002, Eleveld-Trancikova et al. 2010) where, in combination with HCF-1, it activates target genes that contain UPRE and ERSE-II elements in their promoters (Liang et al. 2006).
References, PMID: 20546900, 16940180, 12138176
Followed by: step 5

Reaction 5: CREBRF binds CREB3
Reaction: CREB3(1-256) + CREBRF -> CREB3:CREBRF
Takes place in: nucleoplasm
CREBRF (Luman recruitment factor, LRF) binds CREB3 in the nucleus and recruits CREB3 into nuclear foci (Audas et al. 2008). CREBRF destabilizes CREB3 and reduces the transcription activation activity of CREB3 during endoplasmic reticulum stress.
Where:
  CREB3:CREBRF = complex of CREB3(1-256), CREBRF
References, PMID: 18391022

Reaction 6: CREB3L1 translocates from the endoplasmic reticulum membrane to the Golgi membrane
Reaction: CREB3L1 [endoplasmic reticulum membrane] -> CREB3L1 [Golgi membrane]
CREB3L1 (OASIS) is normally a short-lived protein located in the endoplasmic reticulum (ER) membrane (Kondo et al. 2012) of osteoblasts, astrocytes, intestine, salivary gland, and prostate. It is targeted for proteolytic degradation by HRD1 (inferred from mouse homologs). During ER stress CREB3L1 becomes stabilized and traffics by an uncharacterized mechanism to the Golgi membrane where it is cleaved by Golgi-resident proteases MBTPS1 (S1P) and MBTPS2 (S2P) (inferred from mouse homologs).
References, PMID: 22705851
Followed by: step 7

Reaction 7: MBTPS1 (S1P) cleaves CREB3L1
Reaction: CREB3L1 -> CREB3L1(427-519) + CREB3L1(1-426)
Takes place in: Golgi membrane
Catalysed by: MBTPS1, serine-type endopeptidase activity (EC 3.4.21.-)
In the Golgi membrane, CREB3L1 (OASIS) is cleaved in its lumenal domain (Denard et al. 2011, Denard et al. 2012, Mellor et al. 2013, Rose et al. 2014, Ward et al. 2016) by MBTPS1 (S1P) (Denard et al. 2012, inferred from mouse homologs). By inference from SREBFs (SREBPs) and other CREB3 family proteins, CREB3L1 is cleaved at an RSLL motif around amino acid residue 426.
References, PMID: 23256041, 21767813, 25625847, 24126059, 26810754
Followed by: step 8

Reaction 8: MBTPS2 (S2P) cleaves CREB3L1
Reaction: CREB3L1(1-426) [Golgi membrane] -> CREB3L1(1-375) [cytosol] + CREB3L1(376-426) [Golgi membrane]
Catalysed by: MBTPS2 [Golgi membrane], metalloendopeptidase activity (EC 3.4.24.-)
After cleavage by MBTPS1 (S1P), CREB3L1 (OASIS) is cleaved by MBTPS2, yielding a 60 kDal cytosolic product (S2P) (Denard et al. 2011, Denard et al. 2012, Mellor et al. 2013, Rose et al. 2014, Ward et al. 2016, inferred from mouse homologs). By inference from SREBFs (SREBPs) the cleavage is believed to occur near the cytoplasmic face of the transmembrane domain about amino acid residue 375. The cleavage releases the N-terminal cytoplasmic domain into the cytosol.
References, PMID: 23256041, 21767813, 25625847, 24126059, 26810754
Followed by: step 9

Reaction 9: CREB3L1 translocates from the cytosol to the nucleus
Reaction: CREB3L1(1-375) [cytosol] -> CREB3L1(1-375) [nucleoplasm]
Cleavage by MBTPS2 releases the N-terminal domain of CREB3L1 into the cytosol and it then traffics to the nucleus (Denard et al. 2011, Rose et al. 2014, Ward et al. 2016, and inferred from mouse homologs).
References, PMID: 21767813, 25625847, 26810754

Reaction 10: CREB3L4 translocates from the endoplasmic reticulum membrane to the Golgi membrane
Reaction: CREB3L4 [endoplasmic reticulum membrane] -> CREB3L4 [Golgi membrane]
CREB3L4 (CREB4) is observed in the endoplasmic reticulum (ER) and the Golgi (Stirling and O'Hare 2006). Based on homologous transcription factors possessing transmembrane domains, CREB3L4 is inferred to traffic from the ER to the Golgi where it is activated by cleavage. Stress caused by dithiothreitol causes trafficking of CREB3L4 to the Golgi but cleavage by MBTPS1 (S1P) is not observed (Stirling and O'Hare 2006).
References, PMID: 16236796
Followed by: step 11

Reaction 11: MBTPS1 (S1P) cleaves CREB3L4
Reaction: CREB3L4 -> CREB3L4(339-395) + CREB3L4(1-338)
Takes place in: Golgi membrane
Catalysed by: MBTPS1, serine-type endopeptidase activity (EC 3.4.21.-)
MBTPS1 (S1P) cleaves the lumenal domain of CREB3L4 (Stirling and O'Hare 2006, Ben-Aicha et al. 2007). Based on homology with SREBFs (SREBPs), other CREB3 proteins, and the mouse homolog Creb3l4 (Tisp40) the cleavage site is inferred to be at a RNIL motif at amino acid 338. The C-terminal domain of CREB3L4 interferes with cleavage and therefore may regulate the process (Stirling and O'Hare 2006). Dithiothreitol (DTT) causes trafficking but not cleavage of CREB3L4.
References, PMID: 17712038, 16236796
Followed by: step 12

Reaction 12: MBTPS2 (S2P) cleaves CREB3L4
Reaction: CREB3L4(1-338) [Golgi membrane] -> CREB3L4(298-338) [Golgi membrane] + CREB3L4(1-297) [cytosol]
Catalysed by: MBTPS2 [Golgi membrane], metalloendopeptidase activity (EC 3.4.24.-)
CREB3L4 (CREB4) is cleaved near the cytoplasmic face of the transmembrane domain (Stirling and O'Hare 2006, Ben-Aicha et al. 2007). Based on homology with the mouse homolog and other CREB3 proteins, MBTPS2 (S2P) cleaves CREB3L4 and the cleavage is inferred to occur at approximately amino acid 297. The cleavage releases the N-terminal domain to the cytosol.
References, PMID: 17712038, 16236796
Followed by: step 13

Reaction 13: CREB3L4 translocates from the cytosol to the nucleus
Reaction: CREB3L4(1-297) [cytosol] -> CREB3L4(1-297) [nucleoplasm]
The N-terminal domain of CREB3L4 (CREB4, AIbZIP) containing the bZIP and transcription activation domains trafficks from the cytosol to the nucleus (Stirling and O'Hare 2006, inferred from mouse Creb3l4 (Tisp40)) where it activates transcription of target genes such as HSPA5 (BiP), BAG3, DNAJC12, and KDELR3 (Qi et al. 2002, Ben Aicha et al. 2007). Expression of CREB3L4 is itself induced by androgens in prostate tissue (Qi et al. 2002).
References, PMID: 17712038, 16236796, 11830526

Reaction 14: CREB3L3 translocates from the endoplasmic reticulum membrane to the Golgi membrane
Reaction: CREB3L3 [endoplasmic reticulum membrane] -> CREB3L3 [Golgi membrane]
Unlike ATF6, CREB3L3 (and probably other CREB3 family members) does not interact with HSPA5 (BiP) (Llarena 2010). Instead, retention in the endoplasmic reticulum (ER) is mediated by a membrane-proximal cytoplasmic motif (Bailey et al. 2007). When the motif is deleted CREB3L3 is constitutively trafficked to the Golgi where it is cleaved (Bailey et al. 2007). In cells not experiencing ER stress, CREB3L3 is located in the ER membrane (Stirling and O'Hare 2006, Bailey et al. 2007, Llarena et al. 2010) and is rapidly turned over by the endoplasmic reticulum associated degradation (ERAD) pathway (Bailey et al. 2007). During ER stress CREB3L3 is translocated by an uncharacterized mechanism to the Golgi (Bailey et al. 2007, Llarena et al. 2010, also inferred from the mouse homolog in Zhang et al. 2006). CREB3L3 is expressed strongly in the liver and more weakly in the stomach and small intestine.
References, PMID: 16469704, 19883396, 17875199, 16236796
Followed by: step 15

Reaction 15: MBTPS1 (S1P) cleaves CREB3L3
Reaction: CREB3L3 -> CREB3L3(365-461) + CREB3L3(1-364)
Takes place in: Golgi membrane
Catalysed by: MBTPS1, serine-type endopeptidase activity (EC 3.4.21.-)
CREB3L3 at the Golgi membrane is cleaved in the luminal domain (LLarena et al. 2010) by MBTPS1 (S1P) (Bailey et al. 2007, inferred from mouse homologs in Zhang et al. 2006). By inference from cleavage of SREBFs (SREBPs), CREB3L3 is believed to be cleaved at a RTLH motif at amino acid residue 364.
References, PMID: 16469704, 19883396, 17875199
Followed by: step 16

Reaction 16: MBTPS2 (S2P) cleaves CREB3L3
Reaction: CREB3L3(1-364) [Golgi membrane] -> CREB3L3(324-364) [Golgi membrane] + CREB3L3(1-323) [cytosol]
Catalysed by: MBTPS2 [Golgi membrane], metalloendopeptidase activity (EC 3.4.24.-)
After cleavage by MBTPS1, CREB3L3 in the Golgi membrane is cleaved by MBTPS2 (S2P) near the cytoplasmic face of the transmembrane domain (Bailey et al. 2007, inferred from mouse homologs in Zhang et al. 2006). By inference from cleavage of SREBFs (SREBPs), CREB3L3 is believed to be cleaved at approximately amino acid residue 323. The cleavage releases the N-terminal cytoplasmic domain into the cytosol.
References, PMID: 16469704, 17875199
Followed by: step 17

Reaction 17: CREB3L3 translocates from the cytosol to the nucleus
Reaction: CREB3L3(1-323) [cytosol] -> CREB3L3(1-323) [nucleoplasm]
The N-terminal, cleavage product of CREB3L3 traffics to the nucleus (Omori et al. 2001, Bailey et al. 2007, Llarena et al. 2010) where it can interact with ATF6 and where it is observed to bind the CRE, box B, and ATF6-bindng element, ERSE-I, and ERSE-II in promoters of target genes such as PEPCK.
References, PMID: 19883396, 11353085, 17875199

Reaction 18: CREB3L2 translocates from the endoplasmic reticulum membrane to the Golgi membrane
Reaction: CREB3L2 [endoplasmic reticulum membrane] -> CREB3L2 [Golgi membrane]
CREB3L2 (BBF2H7) localizes to the endoplasmic reticulum (Panagopoulos et al. 2007, Kondo et al. 2012) of cells in cartilage, lungs, spleen, gonads, and nervous system where it is normally targeted for proteolytic degradation by HRD1 (inferred from mouse homologs). During ER stress, CREB3L2 becomes stabilized and traffics by an uncharacterized mechanism to the Golgi membrane where it is activated by cleavage (inferred from mouse homologs).
References, PMID: 17117415, 22705851
Followed by: step 19

Reaction 19: MBTPS1 (S1P) cleaves CREB3L2
Reaction: CREB3L2 -> CREB3L2(431-520) + CREB3L2(1-430)
Takes place in: Golgi membrane
Catalysed by: MBTPS1, serine-type endopeptidase activity (EC 3.4.21.-)
MBTPS1 (S1P) cleaves CREB3L2 in the luminal domain. By inference from SREBFs (SREBPs) the cleavage is believed to occur at a RNLL motif at amino acid residue 430. The N-terminal product remains attached to the Golgi membrane by its transmembrane domain. The C-terminal luminal domain is eventually secreted and promotes Hedgehog signaling (Iwamoto et al. 2015).
References, PMID: 25955804
Followed by: step 20, step 21

Reaction 20: MBTPS2 (S2P) cleaves CREB3L2
Reaction: CREB3L2(1-430) [Golgi membrane] -> CREB3L2(1-379) [cytosol] + CREB3L2(380-430) [Golgi membrane]
Catalysed by: MBTPS2 [Golgi membrane], metalloendopeptidase activity (EC 3.4.24.-)
MBTPS2 (S2P) cleaves CREB3L2 near the cytoplasmic face of the transmembrane domain, releasing the cytoplasmic N-terminal domain into the cytosol (inferred from human ATF6-alpha and mouse homologs).

Reaction 21: CREB3L2 translocates from the cytosol to the nucleus
Reaction: CREB3L2(1-379) [cytosol] -> CREB3L2(1-379) [nucleoplasm]
After cleavage by MBTPS2 the N-terminal cytoplasmic domain of CREB3L2 is released into the cytosol and traffics to the nucleus where it binds CRE-like elements in promoters of genes such as Sec23a (inferred from mouse).

Members (9): CREB3, CREB3L1, CREB3L2, CREB3L3, CREB3L4, CREBRF, DCSTAMP, MBTPS1, MBTPS2

Name of the pathway: CREB3 factors activate genes
Reactome R-HSA-8874211

Part of: Unfolded Protein Response (UPR)

Members of the CREB3 family (also known as the OASIS family) are tissue-specific proteins that each contain a transcription activation domain, a basic leucine zipper (bZIP) domain that promotes dimerization and DNA binding, and a transmembrane domain that anchors the protein to the membrane of the endoplasmic reticulum (ER) (reviewed in Asada et al. 2011, Chan et al. 2011, Kondo et al. 2011, Fox and Andrew 2015). The family includes CREB3 (LUMAN), CREB3L1 (OASIS), CREB3L2 (BBF2H7, Tisp40), CREB3L3 (CREB-H), and CREB3L4 (CREB4). Activation of the proteins occurs when they transit from the ER to the Golgi and are cleaved sequentially by the Golgi resident proteases MBTPS1 (S1P) and MBTPS2 (S2P), a process known as regulated intramembrane proteolysis that releases the cytoplasmic region of the protein containing the transcription activation domain and the bZIP domain. This protein fragment then transits from the cytosol to the nucleus where it activates transcription of target genes. CREB3L1, CREB3L2, and CREB3L3 are activated by ER stress, although the mechanisms that cause the transit of the CREB3 proteins are not fully characterized. Unlike the ATF6 factors, CREB3 proteins do not appear to interact with HSPA5 (BiP) and therefore do not appear to sense unfolded proteins by dissociation of HSPA5 when HSPA5 binds the unfolded proteins.
References, PMID: 25821458, 21438114, 21454302, 21711675